MNXR164907: phospholipase A1

Reaction: an N-acylphosphatidylethanolamine (MNXM739010) + H2O (WATER) = a fatty acid (MNXM739618) + an N-acyl-1-lysophosphatidylethanolamine (MNXM743945)
Not balanced or not checked.
Compounds:
- an N-acylphosphatidylethanolamine (MNXM739010; metacycM:N-Acylphosphatidylethanolamines), C8H10NO9P*3, charge -1, SMILES [*]C(=O)NCCOP(=O)([O-])OC[C@@H](COC([*])=O)OC([*])=O
- H2O (WATER; mnx:WATER), H2O, charge 0, SMILES [H]O[H]
- a fatty acid (MNXM739618; metacycM:Fatty-Acids), CO2*, charge -1, SMILES [*]C(=O)[O-]
- an N-acyl-1-lysophosphatidylethanolamine (MNXM743945; metacycM:N-Acyl-1-lyso-PE), C7H11NO8P*2, charge -1, SMILES [*]C(=O)NCCOP(=O)([O-])OC[C@@H](CO)OC([*])=O
EC numbers: 3.1.1.32 (phospholipase A1)

The same reaction in each source database:
- MetaCyc RXN-20559: an N-acylphosphatidylethanolamine + H2O => an N-acyl-1-lysophosphatidylethanolamine + a fatty acid + H+
